Text mining of the figure suggests these Homo sapiens genes: TNF, ICAM1, VCAM1

Caption: The summary of the role of anthocyanin in attenuating mechanisms of diabetic CVD. Anthocyanin increases NO bioactivity and upregulation of Nrf2, which induces the production of endogenous antioxidants and limits oxidative stress. Anthocyanin also has been proposed to downregulate NF-κB and lead to reduced expression and production of cytokines involved (TNF-α, IL-1β, IL-6, ICAM-1, VCAM-1) and further reduces the inflammatory response. NF-κB downregulates TGF-β expression as well as anthocyanin treatment, and causes reduced ECM accumulation and limits fibrosis. Anthocyanin also reduces caspase-3 and caspase-9 levels, which further attenuates apoptosis. Abbreviations: ROS, reactive oxygen species; NO, nitric oxide; Nrf2, nuclear factor erythroid 2-related factor 2; NF-κB, nuclear factor kappa-light-chain-enhancer of activated B cells; TGF-β, transforming growth factor beta; TNF-α, tumor necrosis factor alpha; IL, interleukin; ICAM, intercellular adhesion molecule 1; VCAM, vascular cell adhesion protein 1; ECM, extracellular matrix. (-) sign indicates the inhibition/downregulation of related gene/protein. Black arrow indicates the activity of anthocyanin while red arrow indicates the subsequent event/product in the pathway.
Paper: The Role of Anthocyanin in Modulating Diabetic Cardiovascular Disease and Its Potential to Be Developed as a Nutraceutical. Syaifuzah Sapian, et al. Pharmaceuticals (Basel). 2022 Nov;15(11):1344. PMC9692260, F3
Pathway figure: Anthocyanin in Modulating Diabetic Cardiovascular Disease and Its Potential to Be Developed as a Nutraceutical
